Hyaluronan (cpd27261) in ModelSEED biochemistry

formula C28H40N2O23R2, charge -2; SMILES *O[C@@H]1O[C@H](C(=O)[O-])[C@@H](O[C@@H]2O[C@H](CO)[C@@H](O)[C@H](O[C@@H]3O[C@H](C(=O)[O-])[C@@H](O[C@@H]4O[C@H](CO)[C@@H](O)[C@H](O*)[C@H]4NC(C)=O)[C@H](O)[C@H]3O)[C@H]2NC(C)=O)[C@H](O)[C@H]1O

MetaCyc Hyaluronan

Consumed in:
- H2O + Hyaluronan <=> Hyaluronate (rxn17957, EC 3.2.1.35)
- H2O + Hyaluronan <=> hyaluronate beta1,4 oligosaccharide (rxn17959, EC 3.2.1.36)
- Hyaluronan <=> 4-Deoxy-beta-D-gluc-4-enuronosyl-(1,3)-N-acetyl-D-galactosamine (rxn19906, EC 4.2.2.1)
- Hyaluronan <=> 3-(4-Deoxy-beta-D-gluc-4-enuronosyl)-N-acetyl-D-glucosamine (rxn44955, EC 4.2.2.1)
- H2O + Hyaluronan <=> 2 Hyaluronate (rxn47239)